Equation: L-lysyl-[beta-tubulin] + acetyl-CoA = N(6)-acetyl-L-lysyl-[beta-tubulin] + CoA + H(+)
Left side:
- L-lysyl-[beta-tubulin]: GENERIC:18331; reactive part L-lysine residue (CHEBI:29969)
- acetyl-CoA [acetyl-CoA(4−)]: CHEBI:57288; formula C23H34N7O17P3S, charge -4; SMILES CC(=O)SCCNC(=O)CCNC(=O)[C@H](O)C(C)(C)COP(=O)([O-])OP(=O)([O-])OC[C@H]1O[C@@H](n2cnc3c(N)ncnc32)[C@H](O)[C@@H]1OP(=O)([O-])[O-]
Right side:
- N(6)-acetyl-L-lysyl-[beta-tubulin]: GENERIC:18330; reactive part N(6)-acetyl-L-lysine residue (CHEBI:61930)
- CoA [coenzyme A(4−)]: CHEBI:57287; formula C21H32N7O16P3S, charge -4; SMILES CC(C)(COP(=O)([O-])OP(=O)([O-])OC[C@H]1O[C@@H](n2cnc3c(N)ncnc32)[C@H](O)[C@@H]1OP(=O)([O-])[O-])[C@@H](O)C(=O)NCCC(=O)NCCS
- H(+) [hydron]: CHEBI:15378; formula H, charge 1; SMILES [H+]
Reaction SMILES (left to right): *N[C@@H](CCCC[NH3+])C(*)=O.CC(=O)SCCNC(=O)CCNC(=O)[C@H](O)C(C)(C)COP(=O)([O-])OP(=O)([O-])OC[C@H]1O[C@@H](N2C=NC3=C2N=CN=C3N)[C@H](O)[C@@H]1OP(=O)([O-])[O-]>>*N[C@@H](CCCCNC(C)=O)C(*)=O.CC(C)(COP(=O)([O-])OP(=O)([O-])OC[C@H]1O[C@@H](N2C=NC3=C2N=CN=C3N)[C@H](O)[C@@H]1OP(=O)([O-])[O-])[C@@H](O)C(=O)NCCC(=O)NCCS.[H+]
Status: approved, chemically balanced.
Specific form of: L-lysyl-[protein] + acetyl-CoA = N(6)-acetyl-L-lysyl-[protein] + CoA + H(+) (RHEA:45948)

Literature: PMID:21177827

Enzyme classification: EC 2.3.1.309, [beta-tubulin]-L-lysine N-acetyltransferase
Gene Ontology function: GO:0061733 protein-lysine-acetyltransferase activity
Cross-references: MetaCyc RXN-22632
Rhea entry RHEA:74151.
